MNXR199197: reaction in the MetaNetX namespace

Reaction: UDP (MNXM1102128) + 3-O-{alpha-L-Rha-(1->3)-[beta-D-Gal-(1->2)]-beta-D-GlcA}-quillate (MNXM1413228) + H(+) (MNXM1) = UDP-beta-L-rhamnose (MNXM1104675) + 3-O-[beta-D-galactosyl-(1->2)-beta-D-glucuronosyl]-quillate (MNXM1413212)
Mass and charge balanced.
EC numbers: 2.4.1.-

The same reaction in each source database:
- KEGG R13154: Quillaic acid 3-O-beta-D-galactosyl-1,2-beta-D-glucuronide + UDP-L-rhamnose <=> Quillaic acid 3-O-alpha-L-rhamnosyl-1,3-(beta-D-galactosyl-1,2)-beta-D-glucuronide + UDP
